Pathway: protoheme biosynthesis
Organism: Coxiella burnetii (strain RSA 493 / Nine Mile phase I)

Class: Porphyrin-containing compound metabolism

Sub-pathway: protoheme from protoporphyrin-IX
Step 1 of 1: Ferrochelatase, gene hemH (CBU_0042), UniProt Q83FA4, EC 4.98.1.1
  heme b + 2 H(+) = protoporphyrin IX + Fe(2+) [RHEA:22584]
  Location: Cytoplasm
  Function: Catalyzes the ferrous insertion into protoporphyrin IX.
  Evidence for the pathway: by sequence model
